Type: protein
Organism: Homo sapiens

Targets:
1. [this protein] up-regulates the activity of GNA15 by binding. PMID 37742189
2. [this protein] up-regulates the activity of GNAI1 by binding. PMID 31160049
3. [this protein] up-regulates the activity of GNAI3 by binding. PMID 31160049
4. [this protein] up-regulates the activity of GNAO1 by binding. PMID 31160049, PMID 37742189
5. [this protein] up-regulates the activity of GNAZ by binding. PMID 31160049

Regulator: HTR1E
Identifier: P28566
Protein name: 5-hydroxytryptamine receptor 1E